# Erythromycin
KEGG compound C01912
Also called: Erythromycin A; Abomacetin

Properties:
* Formula: C37H67NO13
* Exact mass: 733.4612
* Mol weight: 733.93
* Sequence: 0 Pyk  1 Mtk  2 Mtn  3 Mte  4 Mtk  5 Mtk  6 Mtn
* Type: PK
* Organism: [1] Aeromicrobium erythreum [2] Saccharopolyspora erythraea (Streptomyces erythraeus) [3] Micromonospora megalomicea subsp. nigra.
* Gene: [1] 0-2 eryAI [UP:Q5Y9G4]; 3,4 eryAII [UP:Q5Y9G5]; 5,6 eryAIII [UP:Q5Y9G6] [2] 0-2 DEBS1 [UP:Q03131]; 3,4 DEBS2 [UP:Q03132]; 5,6 DEBS3 [UP:Q03133] [3] 0-2 megAI [UP:Q9F830]; 3,4 megAII [UP:Q9F829]; 5,6 megAIII [UP:Q9F828]

Reactions:
* Erythromycin + Oxygen <=> Erythromycin E + H2O (R05519)
* S-Adenosyl-L-methionine + Erythromycin C <=> S-Adenosyl-L-homocysteine + Erythromycin (R05520, EC 2.1.1.254)
* Erythromycin B + NADPH + H+ + Oxygen <=> Erythromycin + NADP+ + H2O (R05521, EC 1.14.13.154)

Pathways:
* Biosynthesis of 12-, 14- and 16-membered macrolides (map00522)
* Type I polyketide structures (map01052)
* Metabolic pathways (map01100)
* Biosynthesis of secondary metabolites (map01110)

Modules:
* Erythromycin biosynthesis, propanoyl-CoA + methylmalonyl-CoA => deoxyerythronolide B => erythromycin A/B (M00774)

Classification:
* Compounds with biological roles > Antibiotics > Polyketides and nonribosomal peptides > Macrolides
* Lipids > PK  Polyketides > PK04 Macrolides and lactone polyketides
* Secondary metabolites in pathway maps [br08011.html] > Biosynthetic pathways and modules of secondary metabolites
* Prodrugs [br08324.html]

Comment:
* Same as: D00140

Cross-references:
* CAS: 114-07-8
* PubChem: 5020
* ChEBI: 42355
* LIPIDMAPS: LMPK04000006
* PDB-CCD: ERY[PDBj]
* J-GLOBAL: J2.892D
